MAML3-RBP-Jkappa-Notch4 complex
Organism: Mammalia
Source: CORUM 5.0

Subunits:
MAML3
NOTCH4
Rbpj